MNXR145928: R03270

Reaction: (R)-lipoamide (MNXM1024) + 2-(1-hydroxyethyl)thiamine diphosphate (MNXM1705) = thiamine diphosphate (MNXM256) + (R)-S(6)-acetyldihydrolipoamide (MNXM730605)
Mass and charge balanced.
Compounds:
- (R)-lipoamide (MNXM1024; chebi:83094), C8H15NOS2, charge 0, SMILES NC(=O)CCCC[C@@H]1CCSS1
- 2-(1-hydroxyethyl)thiamine diphosphate (MNXM1705; chebi:58939), C14H20N4O8P2S, charge -2, SMILES CC1=NC(N)=C(C[N+]2=C(C(C)O)SC(CCOP(=O)([O-])OP(=O)([O-])[O-])=C2C)C=N1
- thiamine diphosphate (MNXM256; chebi:58937), C12H16N4O7P2S, charge -2, SMILES CC1=NC(N)=C(C[N+]2=CSC(CCOP(=O)([O-])OP(=O)([O-])[O-])=C2C)C=N1
- (R)-S(6)-acetyldihydrolipoamide (MNXM730605; chebi:83096), C10H19NO2S2, charge 0, SMILES CC(=O)S[C@@H](CCS)CCCCC(N)=O
EC numbers: 1.2.4.1 (pyruvate dehydrogenase (acetyl-transferring))

The same reaction in each source database:
- ModelSEED rxn02342 (R03270; 2-(alpha-Hydroxyethyl)thiamine diphosphate:lipoamide; 2-oxidoreductase(decarboxylating and acceptor-acetylating); Pyruvate dehydrogenase (lipoamide), irreversible; Pyruvate dehydrogenase (lipoamide)irreversible; pyruvate dehydrogenase E1 component alpha subunit): Lipoamide + 2-Hydroxyethyl-ThPP = TPP + S-Acetyldihydrolipoamide
- ModelSEED rxn31242 (pyruvate dehydrogenase E1 component alpha subunit, chloroplast; 2-(alpha-Hydroxyethyl)thiamine diphosphate:lipoamide; 2-oxidoreductase(decarboxylating and acceptor-acetylating); Pyruvate dehydrogenase (lipoamide), irreversible; Pyruvate dehydrogenase (lipoamide)irreversible; R_R03270_c; pyruvate dehydrogenase E1 component alpha subunit): Lipoamide + 2-Hydroxyethyl-ThPP = TPP + S-Acetyldihydrolipoamide
- ModelSEED rxn34253 (Pyruvate dehydrogenase (lipoamide), chloroplast irreversible; 2-(alpha-Hydroxyethyl)thiamine diphosphate:lipoamide; 2-oxidoreductase(decarboxylating and acceptor-acetylating); Pyruvate dehydrogenase (lipoamide), irreversible; Pyruvate dehydrogenase (lipoamide)irreversible; R_PDHam2hi; pyruvate dehydrogenase E1 component alpha subunit): Lipoamide + 2-Hydroxyethyl-ThPP = TPP + S-Acetyldihydrolipoamide
- ModelSEED rxn34254 (Pyruvate dehydrogenase (lipoamide), mitochondrial irreversible; 2-(alpha-Hydroxyethyl)thiamine diphosphate:lipoamide; 2-oxidoreductase(decarboxylating and acceptor-acetylating); Pyruvate dehydrogenase (lipoamide), irreversible; Pyruvate dehydrogenase (lipoamide)irreversible; R_PDHam2mi; pyruvate dehydrogenase E1 component alpha subunit): Lipoamide + 2-Hydroxyethyl-ThPP = TPP + S-Acetyldihydrolipoamide
